Caption: CHS is involved in flavonoids synthesis pathway
Paper: HMGR and CHS gene cloning, characterizations and tissue-specific expressions in Polygala tenuifolia Willd. Yang Liu, et al. PLoS One. 2024;19(3). PMC10962832, F2
Pathway figure: CHS is involved in flavonoids synthesis pathway
